MNXR174849: ATP phosphohydrolase (disaccharide-importing)

Reaction: neoagarobiose [side 1] + H(+) [side 1] + ADP [side 1] + phosphate [side 1] = neoagarobiose [side 2] + ATP [side 1] + H2O [side 1]
Mass and charge balanced. Transport between compartments.
Compounds:
- neoagarobiose (MNXM12441; metacycM:CPD-13433), C12H20O10, charge 0, SMILES OC[C@H]1O[C@@H](O)[C@H](O)[C@@H](O[C@@H]2O[C@H]3CO[C@@H]([C@@H]2O)[C@@H]3O)[C@H]1O
- H(+) (MNXM1; mnx:PROTON), H, charge 1, SMILES [H+]
- ADP (MNXM40333; chebi:456216), C10H12N5O10P2, charge -3, SMILES NC1=NC=NC2=C1N=CN2[C@@H]1O[C@H](COP(=O)([O-])OP(=O)([O-])[O-])[C@@H](O)[C@H]1O
- phosphate (MNXM9; chebi:43474), HO4P, charge -2, SMILES [H]OP(=O)([O-])[O-]
- ATP (MNXM3; chebi:30616), C10H12N5O13P3, charge -4, SMILES NC1=NC=NC2=C1N=CN2[C@@H]1O[C@H](COP(=O)([O-])OP(=O)([O-])OP(=O)([O-])[O-])[C@@H](O)[C@H]1O
- H2O (WATER; mnx:WATER), H2O, charge 0, SMILES [H]O[H]
EC numbers: 3.6.3.18 (Transferred entry: 7.5.2.2)

The same reaction in each source database:
- ModelSEED rxn18530 (ATP phosphohydrolase (disaccharide-importing); 3.6.3.18-RXN.ce.metaexp.CPD-13433_CPD-13433; oligosaccharide-transporting ATPase): H2O [inside] + ATP [inside] + 3,6-anhydro-alpha-L-galactopyranosyl-(1->3)-D-galactose [outside] = ADP [inside] + Phosphate [inside] + H+ [inside] + 3,6-anhydro-alpha-L-galactopyranosyl-(1->3)-D-galactose [inside]
